Organism: Chloroflexus aurantiacus (strain ATCC 29364 / DSM 637 / Y-400-fl)

Sub-pathway: protein N(6)-(lipoyl)lysine from octanoyl-[acyl-carrier-protein]
Step 1 of 2: Octanoyltransferase, gene lipB (Chy400_3071), UniProt B9LM66, EC 2.3.1.181
  octanoyl-[ACP] + L-lysyl-[protein] = N(6)-octanoyl-L-lysyl-[protein] + holo-[ACP] + H(+) [RHEA:17665]
  Location: Cytoplasm
  Evidence for the pathway: by sequence model
Step 2 of 2: Lipoyl synthase, gene lipA (Chy400_3075), UniProt B9LM70, EC 2.8.1.8
  [[Fe-S] cluster scaffold protein carrying a second [4Fe-4S](2+) cluster] + N(6)-octanoyl-L-lysyl-[protein] + 2 oxidized [2Fe-2S]-[ferredoxin] + 2 S-adenosyl-L-methionine + 4 H(+) = [[Fe-S] cluster scaffold protein] + N(6)-[(R)-dihydrolipoyl]-L-lysyl-[protein] + 4 Fe(3+) + 2 hydrogen sulfide + 2 5'-deoxyadenosine + 2 L-methionine + 2 reduced [2Fe-2S]-[ferredoxin] [RHEA:16585]
  Cofactors: [4Fe-4S] cluster
  Location: Cytoplasm
  Function: Catalyzes the radical-mediated insertion of two sulfur atoms into the C-6 and C-8 positions of the octanoyl moiety bound to the lipoyl domains of lipoate-dependent enzymes, thereby converting the octanoylated domains into lipoylated derivatives.
  Evidence for the pathway: by sequence model

Pathway: protein lipoylation via endogenous pathway (protein modification) in Chloroflexus aurantiacus (strain ATCC 29364 / DSM 637 / Y-400-fl).
